MNXR175624: protein N-terminal acetyltransferase

Reaction: acetyl-CoA (MNXM1104266) + Peptides (MNXM588971) = N-ACETYLPEPTIDE (MNXM587439) + CoA (MNXM727276)
Not balanced or not checked.
Compounds:
- acetyl-CoA (MNXM1104266; chebi:57288), C23H34N7O17P3S, charge -4, SMILES CC(=O)SCCNC(=O)CCNC(=O)[C@H](O)C(C)(C)COP(=O)([O-])OP(=O)([O-])OC[C@H]1O[C@@H](N2C=NC3=C2N=CN=C3N)[C@H](O)[C@@H]1OP(=O)([O-])[O-]
- Peptides (MNXM588971; seedM:cpd27839), *, charge 0, SMILES [*]
- N-ACETYLPEPTIDE (MNXM587439; seedM:cpd27571)
- CoA (MNXM727276; chebi:57287), C21H32N7O16P3S, charge -4, SMILES CC(C)(COP(=O)([O-])OP(=O)([O-])OC[C@H]1O[C@@H](N2C=NC3=C2N=CN=C3N)[C@H](O)[C@@H]1OP(=O)([O-])[O-])[C@@H](O)C(=O)NCCC(=O)NCCS
EC numbers: 2.3.1.88 (Transferred entry: 2.3.1.254, 2.3.1.255, 2.3.1.256, 2.3.1.257, 2.3.1.258 and 2.3.1.259)

The same reaction in each source database:
- ModelSEED rxn20510 (protein N-terminal acetyltransferase; NAT; Nalpha-acetyltransferase; PEPTIDE-ALPHA-N-ACETYLTRANSFERASE-RXN.c; acetyl-CoA:peptide Nalpha-acetyltransferase; acetyl-CoA:peptide alpha-N-acetyltransferase; amino-terminal amino acid-acetylating enzyme; beta-endorphin acetyltransferase; peptide acetyltransferase; peptide alpha-N-acetyltransferase): Acetyl-CoA + Peptides = CoA + N-ACETYLPEPTIDE
